MNXR193744: reaction in the MetaNetX namespace

Reaction: (9Z,12Z)-octadecadienoate + a reduced flavin + O2 = an oxidized flavin + (12R,13S)-epoxy-(9Z)-octadecenoate + H2O
Not balanced or not checked.
Compounds:
- (9Z,12Z)-octadecadienoate (MNXM1108069; chebi:30245), C18H31O2, charge -1, SMILES CCCCC/C=C\C/C=C\CCCCCCCC(=O)[O-]
- a reduced flavin (MNXM728238; chebi:62787), C12H11N4O2*, charge 0, SMILES [*]N1C2=CC(C)=C(C)C=C2NC2=C1NC(=O)NC2=O
- O2 (MNXM735438; chebi:15379), O2, charge 0, SMILES O=O
- an oxidized flavin (MNXM729100; chebi:60531), C12H8N4O2*, charge -1, SMILES [*]N1C2=CC(C)=C(C)C=C2N=C2C(=O)[N-]C(=O)N=C21
- (12R,13S)-epoxy-(9Z)-octadecenoate (MNXM91839; chebi:194416), C18H31O3, charge -1, SMILES CCCCC[C@@H]1O[C@@H]1C/C=C\CCCCCCCC(=O)[O-]
- H2O (WATER; mnx:WATER), H2O, charge 0, SMILES [H]O[H]
EC numbers: 1.14.14.M33

The same reaction in each source database:
- MetaCyc RXN-22222: linoleate + a reduced [NADPH-hemoprotein reductase] + dioxygen => vernolate + an oxidized [NADPH-hemoprotein reductase] + H2O
